Curated chemical-gene interactions, Comparative Toxicogenomics Database
Organism: Carassius auratus

The compound results in increased activity of protein:
- ESR1 (PMID 24689804)

Compound: Equilin (MeSH D004857)
